Organism: Acidovorax sp. (strain JS42)

Sub-pathway: (S)-dihydroorotate from bicarbonate
Step 2 of 3: Aspartate carbamoyltransferase catalytic subunit, gene pyrB (Ajs_3570), UniProt A1WBQ7, EC 2.1.3.2
  carbamoyl phosphate + L-aspartate = N-carbamoyl-L-aspartate + phosphate + H(+) [RHEA:20013]
  Evidence for the pathway: by sequence model
Step 3 of 3: Dihydroorotase, gene pyrC (Ajs_3745), UniProt A1WC79, EC 3.5.2.3
  (S)-dihydroorotate + H2O = N-carbamoyl-L-aspartate + H(+) [RHEA:24296]
  Cofactors: Zn(2+)
  Evidence for the pathway: by sequence model

Sub-pathway: orotate from (S)-dihydroorotate (quinone route)
Step 1 of 1: Dihydroorotate dehydrogenase (quinone), gene pyrD (Ajs_2132), UniProt A1W7S6, EC 1.3.5.2
  (S)-dihydroorotate + a quinone = orotate + a quinol [RHEA:30187]
  Cofactors: FMN
  Location: Cell membrane; Peripheral membrane protein
  Evidence for the pathway: by sequence model

Pathway: UMP biosynthesis via de novo pathway (pyrimidine metabolism) in Acidovorax sp. (strain JS42).
